Transcriptional activtion by phosphorylated DL/DIF dimer

Organism: Drosophila melanogaster
Source: Reactome R-DME-209400

Parent pathway: Toll pathway

Spatzle (SPZ) dimer binding leads to Toll (TL) receptor homodimerisation and activation.
References, PMID: 15229471, 15199954

Steps in order:

Step 1. Phosphorylated DL/DIF dimer transports from the cytosol to the nucleus
The phosphorylated Dorsal/Dif (DL/DIF) homodimer, now free from its cytoplasmic anchor, Cactus (CACT), is imported to the nucleus. Phosphorylation of the DL/DIF homodimer is important for its nuclear localisation.
Inputs: Phospho DL/DIF dimer [cytosol]
Outputs: Phospho DL/DIF dimer [nucleoplasm]
Where:
  Phospho DL/DIF dimer = any of Phospho DL dimer, Phospho DIF dimer
  Phospho DL dimer = complex of 2 Phospho DL
  Phospho DL: with O-phospho-L-serine at 317
  Phospho DIF dimer = complex of 2 Phospho DIF
  Phospho DIF: with O-phospho-L-serine at 348
References, PMID: 10660298, 7859742, 10072384
Follows, from another pathway: Phosphorylated CACT is degraded in the cytosol (in Degradation of NF-kappa-B inhibitor, CACT)
Leads to: step 2

Step 2. Phosphorylated DL/DIF dimer activates transcription
In the nucleus, phosphorylated Dorsal/Dif (DL/DIF) homodimer binds to its target genes and activates transcription.
Inputs: Phospho DL/DIF dimer
Outputs: Phospho DL/DIF dimer
Location: nucleoplasm
References, PMID: 10369678, 9405661, 8948598, 8808632, 7859742, 10843389, 10197979

Participating genes (2): Dif, dl